cholesterol (Homo sapiens): relations recorded in Comparative Toxicogenomics Database

cholesterol is produced from desmosterol [PMID 6833883, 11111101, 11519011, 17015489, 17984220, 18216769 and 2 more].
cholesterol is used to produce 25-hydroxycholesterol [PMID 9852097]; 27-Hydroxycholesterol; 3beta-hydroxycholest-5-en-26-oic acid.